Organism: Baumannia cicadellinicola subsp. Homalodisca coagulata

Member: Phosphoenolpyruvate carboxykinase (ATP), gene pckA (BCI_0013), UniProt Q1LU72, EC 4.1.1.49
  oxaloacetate + ATP = phosphoenolpyruvate + ADP + CO2 [RHEA:18617]
  Cofactors: Mn(2+)
  Location: Cytoplasm
  Function: Involved in the gluconeogenesis. Catalyzes the conversion of oxaloacetate (OAA) to phosphoenolpyruvate (PEP) through direct phosphoryl transfer between the nucleoside triphosphate and OAA.
  Evidence for the pathway: by sequence model
Member: Glucose-6-phosphate isomerase, gene pgi (BCI_0012), UniProt Q1LU73, EC 5.3.1.9
  alpha-D-glucose 6-phosphate = beta-D-fructose 6-phosphate [RHEA:11816]
  Location: Cytoplasm
  Function: Catalyzes the reversible isomerization of glucose-6-phosphate to fructose-6-phosphate.
  Evidence for the pathway: by sequence model
Member: Triosephosphate isomerase, gene tpiA (BCI_0169), UniProt Q1LTT4, EC 5.3.1.1
  D-glyceraldehyde 3-phosphate = dihydroxyacetone phosphate [RHEA:18585]
  Location: Cytoplasm
  Function: Involved in the gluconeogenesis. Catalyzes stereospecifically the conversion of dihydroxyacetone phosphate (DHAP) to D-glyceraldehyde-3-phosphate (G3P).
  Evidence for the pathway: by sequence model

Pathway: gluconeogenesis (carbohydrate biosynthesis) in Baumannia cicadellinicola subsp. Homalodisca coagulata.
